GOLGA6L7 (Homo sapiens): relations recorded in Comparative Toxicogenomics Database

GOLGA6L7 is affected by tebuconazole [PMID 30458266].